Organism: Burkholderia pseudomallei (strain 668)

Sub-pathway: GMP from XMP (L-Gln route)
Step 1 of 1: GMP synthase [glutamine-hydrolyzing], gene guaA (BURPS668_2402), UniProt A3NAR3, EC 6.3.5.2
  XMP + L-glutamine + ATP + H2O = GMP + L-glutamate + AMP + diphosphate + 2 H(+) [RHEA:11680]
  Function: Catalyzes the synthesis of GMP from XMP.
  Evidence for the pathway: by sequence model

Pathway: GMP biosynthesis (purine metabolism) in Burkholderia pseudomallei (strain 668).
